Reaction: acetyl-CoA + GDP-4-amino-4,6-dideoxy-alpha-D-N-acetylglucosamine = GDP-N,N'-diacetylbacillosamine + H(+) + CoA
Mass and charge balanced.

The same reaction in each source database:
- MetaCyc: GDP-4-amino-4,6-dideoxy-alpha-D-N-acetylglucosamine + acetyl-CoA => H+ + GDP-2,4-diacetamido-2,4,6-trideoxy-alpha-D-glucopyranose + coenzyme A
- ModelSEED: Acetyl-CoA + GDP-4-amino-4,6-dideoxy-alpha-D-N-acetylglucosamine = CoA + H+ + GDP-2,4-diacetamido-2,4,6-trideoxy-alpha-D-glucopyranose

Names: GDP-4-amino-4,6-dideoxy-alpha-D-N-acetylglucosamine N-acetyltransferase; RXN-12235.c
EC numbers: 2.3.1
Source identifiers: MetaCyc RXN-12235, ModelSEED rxn22645
MetaNetX MNXR117432
